Reaction: 5'-Phosphoribosylglycinamide + 10-Formyl-5,8-dideazafolate hexaglutamate <-> 5'-Phosphoribosyl-N-formylglycinamide + 5,8-Dideazafolate hexaglutamate (SABIO-RK)

Mus musculus: phosphoribosylglycinamide formyltransferase (EC 2.1.2.2), Gart (Q64737). Source: Tight binding of folate substrates and inhibitors to recombinant mouse glycinamide ribonucleotide formyltransferase (PMID 9265631).
  - 5'-Phosphoribosylglycinamide + 10-Formyl-5,8-dideazafolate hexaglutamate => 5'-Phosphoribosyl-N-formylglycinamide + 5,8-Dideazafolate hexaglutamate; tissue leukemia cell; rate law Michaelis-Menten; recombinant; pH 7.5, 25 °C; concentration(unknown compound) 1e-11 M, Km(10-Formyl-5,8-dideazafolate hexaglutamate) 7.4e-09 M, concentration(5'-Phosphoribosylglycinamide) 5e-06 M, concentration(10-Formyl-5,8-dideazafolate hexaglutamate) 3e-08 M
  - 5'-Phosphoribosylglycinamide + 10-Formyl-5,8-dideazafolate hexaglutamate => 5'-Phosphoribosyl-N-formylglycinamide + 5,8-Dideazafolate hexaglutamate; tissue leukemia cell; rate law Product inhibition; recombinant; pH 7.5, 25 °C; concentration(unknown compound) 1e-11 M, concentration(5'-Phosphoribosylglycinamide) 5e-06 M, Ki(5,8-Dideazafolate hexaglutamate) 1.6e-09 M, concentration(10-Formyl-5,8-dideazafolate hexaglutamate) 3e-08 M
  - 10-Formyl-5,8-dideazafolate hexaglutamate + 5'-Phosphoribosylglycinamide => 5,8-Dideazafolate hexaglutamate + 5'-Phosphoribosyl-N-formylglycinamide; tissue leukemia cell; inhibited by (6R)-5,10-Dideazatetrahydrofolate; rate law Competitive inhibition; recombinant; pH 7.5, 25 °C; concentration(10-Formyl-5,8-dideazafolate hexaglutamate) 3e-09 M, concentration(unknown compound) 1e-11 M, Ki((6R)-5,10-Dideazatetrahydrofolate) 8.6e-09 ± 1e-09 M, concentration(5'-Phosphoribosylglycinamide) 5e-06 M
  - 10-Formyl-5,8-dideazafolate hexaglutamate + 5'-Phosphoribosylglycinamide => 5'-Phosphoribosyl-N-formylglycinamide + 5,8-Dideazafolate hexaglutamate; tissue leukemia cell; inhibited by (6R)-5,10-Dideazatetrahydrofolate hexaglutamate; rate law Competitive inhibition; recombinant; pH 7.5, 25 °C; concentration(5'-Phosphoribosylglycinamide) 5e-06 M, concentration(unknown compound) 1e-11 M, Ki((6R)-5,10-Dideazatetrahydrofolate hexaglutamate) 3e-10 M, concentration(10-Formyl-5,8-dideazafolate hexaglutamate) 3e-09 M